MNXR149002: 20alpha-hydroxycholesterol,NADPH-hemoprotein reductase:oxygen oxidoreductase (17alpha-hydroxylating)

Reaction: (20R)-17alpha,20-dihydroxycholesterol (MNXM1137691) + [Oxidized NADPH---hemoprotein reductase] (MNXM729103) + H2O (WATER) = 20-hydroxycholesterol (MNXM1364606) + [Reduced NADPH---hemoprotein reductase] (MNXM728239) + O2 (MNXM735438)
Not balanced or not checked.
EC numbers: 1.14.14.19 (steroid 17alpha-monooxygenase)

The same reaction in each source database:
- KEGG R04853 (20alpha-hydroxycholesterol,NADPH-hemoprotein reductase:oxygen oxidoreductase (17alpha-hydroxylating)): 20alpha-Hydroxycholesterol + [Reduced NADPH---hemoprotein reductase] + Oxygen <=> 17alpha,20alpha-Dihydroxycholesterol + [Oxidized NADPH---hemoprotein reductase] + H2O
